Jasmonate regulates the FAMA/mediator complex subunit 8-THIOGLUCOSIDE GLUCOHYDROLASE 1 cascade and myrosinase activity
Jasmonate regulates the FAMA/mediator complex subunit 8-THIOGLUCOSIDE GLUCOHYDROLASE 1 cascade and myrosinase activity. Qingkai Feng, et al. Plant Physiol. 2021 Oct;187(2):963-980. PMC8491074, F11

A model of JA-dependent and JA-independent signaling pathways in regulating the enzyme activity of myrosinase. When plants are attacked by diseases and insect pests, stressed plants could induce the expression of myrosinase genes to resist the stresses. There are two signaling pathways to mediate the expression of myrosinase genes: One is the JA-independent signaling pathway which regulates the expression of BGLU19, BGLU20, TGG4, and so on; the other one is the JA-dependent signaling pathway. For the JA-dependent signaling pathway in regulating the expression of myrosinase genes, when plants are attacked by diseases and insect pests, endogenous JA will be produced through inducing AOS expression. JA-Ile can be recognized by the receptor COI1 (SCFCOI1) and activate COI1. The activated COI1 can degrade the JAZ proteins, release the transcriptional activity of FAMA, and activate the downstream TGG1 gene expression to promote the synthesis of myrosinase, to promote the hydrolysis of glucosinolate. JA also mediates myrosinase activity by inducing or inhibiting the expression of other myrosinase genes. The final outcome of jasmonate regulation is the enhancement of myrosinase activity. Purple boxes represent the two types of myrosinases; the solid lines represent the pathways that have been clarified in this study; dashed lines represent the pathways that need further study; the question mark bubble represents the important unknown element in the regulation of TGG2 expression by JA, which needs further exploration.

Automatic matches of the figure's words to Homo sapiens gene names (unchecked): MED8
